dehydroepiandrosterone (Homo sapiens): relations recorded in Recon X
Pathway Commons derived these pairs by rule from the database's reactions. Any PMIDs belong to those reactions, and may not test the pair.

dehydroepiandrosterone is produced from 17alpha-hydroxypregnenolone [PMID 7578007, 7893148, 9536209, 9931027, 10049998, 10406467 and 1 more]; dehydroepiandrosterone sulfate(1-) [PMID 2668275, 6957717].
dehydroepiandrosterone is used to produce adenosine 3',5'-bismonophosphate(4-) [PMID 1588921, 2268288, 8185618, 11457664, 11535246]; androst-4-ene-3,17-dione [PMID 2243100, 9536209, 12832414]; dehydroepiandrosterone sulfate(1-) [PMID 1588921, 2268288, 8185618, 11457664, 11535246].
dehydroepiandrosterone reacts with 3'-phosphonato-5'-adenylyl sulfate(4-) [PMID 1588921, 2268288, 8185618, 11457664, 11535246].